Organism: Agathobacter rectalis ATCC 33656
EC: 1.1.1.267
Specific function: Catalyzes the NADP-dependent rearrangement and reduction of 1-deoxy-D-xylulose-5-phosphate (DXP) to 2-C-methyl-D-erythritol 4-phosphate (MEP).
Domains: DXP_redisom_C (PF08436), DXP_reductoisom (PF02670), DXPR_C (PF13288)

Associated metabolites:
2-C-Methyl-D-erythritol

Pathways:
Biosynthesis of secondary metabolites (map01110); isopentenyl diphosphate biosynthesis via DXP pathway; Terpenoid backbone biosynthesis (map00900)

Gene Ontology:
Biological process: terpenoid biosynthetic process; isopentenyl diphosphate biosynthetic process, methylerythritol 4-phosphate pathway
Molecular function: metal ion binding; NADPH binding; 1-deoxy-D-xylulose-5-phosphate reductoisomerase activity

References:
PMID 19321416

Protein: 1-deoxy-D-xylulose 5-phosphate reductoisomerase (gene DXR, UniProt C4ZA70, HMDBP12263); also called DXP reductoisomerase, 1-deoxyxylulose-5-phosphate reductoisomerase, 2-C-methyl-D-erythritol 4-phosphate synthase